cerdulatinib
Type: synthetic organic

Targets:
- AMP kinase (inhibitor, inhibition, non-selective; pIC50 8.2; human; PMID 25253883)
- colony stimulating factor 1 receptor [CSF1R] (inhibitor, inhibition, non-selective; pIC50 8.3; human; PMID 25253883)
- Janus kinase 1 [JAK1] (inhibitor, inhibition, non-selective; pIC50 7.9; human; PMID 25253883)
- Janus kinase 2 [JAK2] (inhibitor, inhibition, non-selective; pIC50 8.2; human; PMID 25253883)
- Janus kinase 3 [JAK3] (inhibitor, inhibition, non-selective; pIC50 8.1; human; PMID 25253883)
- mitogen-activated protein kinase kinase kinase 9 [MAP3K9] (inhibitor, inhibition, non-selective; pIC50 8.3; human; PMID 25253883)
- NUAK family kinase 1 [NUAK1] (inhibitor, inhibition, non-selective; pIC50 8.4; human; PMID 25253883)
- serine/threonine kinase 4 [STK4] (inhibitor, inhibition, non-selective; pIC50 8.4; human; PMID 25253883)
- spleen associated tyrosine kinase [SYK] (inhibitor, inhibition, non-selective; pIC50 7.5; human; PMID 25253883)
- tyrosine kinase 2 [TYK2] (inhibitor, inhibition, non-selective; pIC50 9.3; human; PMID 25253883)